MNXR100308: Glycerol 3-phosphate exchange

Reaction: sn-glycerol 3-phosphate (MNXM66) [side 1] = sn-glycerol 3-phosphate (MNXM66) [side 2]
Mass and charge balanced. Transport between compartments.

The same reaction in each source database:
- BiGG EX_glyc3p_e (Glycerol 3-phosphate exchange): Glycerol 3-phosphate [model boundary] = Glycerol 3-phosphate [extracellular]
- BiGG GLY3Pt (Glycerol phopshate free diffusion): Glycerol 3-phosphate [cytosol] = Glycerol 3-phosphate [peroxisome]
- BiGG GLYC3Ptex (Glycerol-3-phosphate transport via diffusion (extracellular to periplasm)): Glycerol 3-phosphate [periplasm] = Glycerol 3-phosphate [extracellular]
- BiGG GLYC3Pth (Glycerol 3-phosphate transport (chloroplast)): Glycerol 3-phosphate [cytosol] = Glycerol 3-phosphate [chloroplast]
- BiGG GLYC3Ptm (Glycerol 3 phosphate shuttle): Glycerol 3-phosphate [mitochondrion] = Glycerol 3-phosphate [cytosol]
- BiGG GLYC3tr (Transport of Glycerophosphoric Acid): Glycerol 3-phosphate [cytosol] = Glycerol 3-phosphate [extracellular]
- Rhea 34967: sn-glycerol 3-phosphate(in) = sn-glycerol 3-phosphate(out)
- ModelSEED rxn08643 (Glycerol-3-phosphate transport via diffusion (extracellular to periplasm); GLYC3Ptex; Glycerol-3-phosphate transport via diffusion; Transport of sn-glycerol 3-phosphate; glycerol 3-phosphate transport; glycerol-3-phosphatase transporter; glycerol-3-phosphate shuttle): Glycerol-3-phosphate [inside] = Glycerol-3-phosphate [outside]
- ModelSEED rxn09749 (Transport of sn-glycerol 3-phosphate, mitochondrial; Glycerol-3-phosphate transport via diffusion; Transport of sn-glycerol 3-phosphate; U152; glycerol 3-phosphate transport; glycerol-3-phosphatase transporter; glycerol-3-phosphate shuttle): Glycerol-3-phosphate [inside] = Glycerol-3-phosphate [outside]
- ModelSEED rxn11234 (glycerol-3-phosphatase transporter; Glycerol-3-phosphate transport via diffusion; Transport of sn-glycerol 3-phosphate; glycerol 3-phosphate transport; glycerol-3-phosphate shuttle; rll_168): Glycerol-3-phosphate [outside] = Glycerol-3-phosphate [inside]
- ModelSEED rxn34379 (glycerol 3-phosphate transport (chloroplast); Glycerol-3-phosphate transport via diffusion; R_GLYC3Pth; Transport of sn-glycerol 3-phosphate; glycerol 3-phosphate transport; glycerol-3-phosphatase transporter; glycerol-3-phosphate shuttle): Glycerol-3-phosphate [outside] = Glycerol-3-phosphate [inside]
- VMH GLY3Pt: Glycerol 3-phosphate [peroxisome] => Glycerol 3-phosphate [cytosol]
- VMH GLYC3Ptex: Glycerol 3-phosphate [extracellular] => Glycerol 3-phosphate [periplasm]
- VMH GLYC3Ptm: Glycerol 3-phosphate [cytosol] => Glycerol 3-phosphate [mitochondrion]
- VMH GLYC3Ptmc: Glycerol 3-phosphate [mitochondrion] => Glycerol 3-phosphate [cytosol]
- VMH GLYC3tr: Glycerol 3-phosphate [extracellular] => Glycerol 3-phosphate [cytosol]
- VMH r1429: Glycerol 3-phosphate [cytosol] => Glycerol 3-phosphate [peroxisome]
